Vitamin D Receptor Cdx-2 Polymorphism and Premenopausal Breast Cancer Risk in Southern Pakistani Patients
Vitamin D Receptor Cdx-2 Polymorphism and Premenopausal Breast Cancer Risk in Southern Pakistani Patients. Mehr un Nisa Iqbal, et al. PLoS One. 2015;10(3):e0122657. PMC4370503, F1

See text for further details. CaR = Calcium receptors, PI-PLC = Phosphotidyl inositol—phospholipase C, ERK ½ = Extracellular signal regulated kinases 1 and 2, MAPK = Mitogen activated protein kinases, RXR A and B = Retinoid X receptor A and B, VDRE = vitamin D receptor response element.

Possible Homo sapiens genes, matched automatically to the figure's text: VIT, VDR, RXRA, CDX2
